Organism: Gallus gallus
Source: miRTarBase
Content: experimentally tested microRNA to target interactions; genes are those of the organism named

Repressed targets with strong evidence (2):
- MYBL1 (MYB proto-oncogene like 1): Western blot; PMID 26500265
- VNN2 (vanin 2): Luciferase reporter assay, qRT-PCR; PMID 32299163

microRNA: gga-miR-181a-5p
